Calm1 (MGI:MGI:88251)
GO-CAM causal activity model. Organism: Mus musculus.

Annotated activities:
- Calm1 has calcium ion binding [PMID 2469574]
- Calm1 acts causally upstream of or within positive regulation of DNA binding [PMID 10049721]
- Calm1 acts causally upstream of or within G2/M transition of mitotic cell cycle [PMID 2469574]
Other statements:
- Calm1 (part of voltage-gated potassium channel complex) [PMID 12223552]